4-nitrophenylphosphatase (PHO13, YDL236W, UniProt P19881); also called PNPPase

Organism: Saccharomyces cerevisiae S288C
EC: 3.1.3.18
Location: Cytoplasmic
General function: Involved in catalytic activity
Specific function: PHO13 is dispensable for vegetative growth and sporulation

Metabolites:
4-Nitrophenyl phosphate; 4-Nitrophenol; phosphate

Gene Ontology:
Function: catalytic activity; hydrolase activity; hydrolase activity, acting on ester bonds; phosphoric ester hydrolase activity; phosphatase activity
Process: metabolic process

References:
PMID 2558283, PMID 9169867, PMID 14562106, PMID 17563356, PMID 18407956